mitochondrial 26S/21S ribosomal RNA
KEGG ortholog K26194
Symbol: rrn26, rrnL

Pathways:
Ribosome (map03010)

Functional classification:
KEGG Orthology (KO) > Brite Hierarchies > Protein families: genetic information processing > Ribosome
KEGG Orthology (KO) > Brite Hierarchies > RNA family > Non-coding RNAs
Ribosome > Ribosomal RNAs > Mitochondrial rRNA
Non-coding RNAs > Ribosomal RNA > Mitochondrial rRNA

Genes in model organisms:
Saccharomyces cerevisiae (budding yeast): 21S_RRNA
Arabidopsis thaliana (thale cress): rrn26
Schizosaccharomyces pombe (fission yeast): ScpofMr11
Oryza sativa japonica (Japanese rice): rrn26

References:
Sor F and Fukuhara H. Complete DNA sequence coding for the large ribosomal RNA of yeast mitochondria. Nucleic Acids Res 11:339-48 (1983) PMID:6298722
